RAB2B (Homo sapiens): relations recorded in Comparative Toxicogenomics Database
This database curates links between chemicals and genes. Its gene-to-gene pairs are inferred by rule, often only because both genes are linked to the same chemical, so the cited papers may not show a direct effect.

RAB2B has its expression controlled by FGF2 [PMID 37664457].
RAB2B has its state changed by ABCC1 [PMID 12018890, 23052202, 26598702]; AQP9 [PMID 15336539, 16968895, 19100828, 23563754, 25953102, 26598702]; CSF3 [PMID 22940758, 26598702]; SLC2A1 [PMID 17064664, 26598702].
RAB2B is affected by 2,2',4,4'-Tetrabromodiphenyl ether [PMID 31675489]; 2,4,6-tribromophenol [PMID 31675489]; 2,4-dibromophenyl 2,4,6-tribromophenyl ether [PMID 31675489]; 3,3',5,5'-tetrabromobisphenol A [PMID 31675489]; Arsenic Trioxide [PMID 26598702]; CGP 52608 [PMID 28238834]; benzene [PMID 19162166]; caffeine [PMID 35688186]; coumarin [PMID 35688186]; decabromodiphenyl ether [PMID 31675489]; doxorubicin [PMID 29803840]; ethyl methanesulfonate [PMID 23649840]; ivermectin [PMID 32959892]; methyl methanesulfonate [PMID 23649840]; ozone [PMID 35430440]; paracetamol [PMID 22230336]; sunitinib [PMID 31533062]; urethane [PMID 28818685]; valproic acid [PMID 23179753, 24383497, 25979313]; zoledronic acid [PMID 28871336].
RAB2B is in a complex with RORA.